Organism: Methanopyrus kandleri (strain AV19 / DSM 6324 / JCM 9639 / NBRC 100938)

Sub-pathway: dUMP from dCTP
Step 1 of 1: dCTP deaminase, dUMP-forming, gene dcd (MK0291), UniProt Q8TYK5, EC 3.5.4.30
  dCTP + 2 H2O = dUMP + NH4(+) + diphosphate [RHEA:19205]
  Evidence for the pathway: by sequence model

Sub-pathway: dUMP from dCTP (dUTP route)
Step 2 of 2: Probable deoxyuridine 5'-triphosphate nucleotidohydrolase, gene dut (MK1566), UniProt Q8TV34, EC 3.6.1.23
  dUTP + H2O = dUMP + diphosphate + H(+) [RHEA:10248]
  Function: This enzyme is involved in nucleotide metabolism: it produces dUMP, the immediate precursor of thymidine nucleotides and it decreases the intracellular concentration of dUTP so that uracil cannot be incorporated into DNA.
  Evidence for the pathway: by sequence model

Pathway: dUMP biosynthesis (pyrimidine metabolism) in Methanopyrus kandleri (strain AV19 / DSM 6324 / JCM 9639 / NBRC 100938).
